MNXR101973: Nmntp

Reaction: PMF [side 1] + beta-nicotinamide D-ribonucleotide [side 1] = PMF [side 2] + beta-nicotinamide D-ribonucleotide [side 2]
Mass and charge balanced. Transport between compartments.

The same reaction in each source database:
- BiGG NMNTP (Nmntp): H+ [cytosol] + NMN C11H14N2O8P [cytosol] = H+ [extracellular] + NMN C11H14N2O8P [extracellular]
- BiGG NMNt2m (NMN mitochondrial transport via proton symport): H+ [mitochondrion] + NMN C11H14N2O8P [mitochondrion] = H+ [cytosol] + NMN C11H14N2O8P [cytosol]
- BiGG NMNt2p (NMN peroxisomal transport via proton symport): H+ [peroxisome] + NMN C11H14N2O8P [peroxisome] = H+ [cytosol] + NMN C11H14N2O8P [cytosol]
- ModelSEED rxn09670 (Transport of nicotinamide mononucleotide, extracellular; NMN transport via proton symport; Transport of nicotinamide mononucleotide; U173; nmntp): H+ [outside] + Nicotinamide ribonucleotide [outside] = H+ [inside] + Nicotinamide ribonucleotide [inside]
- ModelSEED rxn09735 (NMN mitochondrial transport via proton symport; NMN transport via proton symport; NMNt2m; Transport of nicotinamide mononucleotide; nmntp): H+ [inside] + Nicotinamide ribonucleotide [inside] = H+ [outside] + Nicotinamide ribonucleotide [outside]
- ModelSEED rxn09834 (NMN peroxisomal transport via proton symport; NMN transport via proton symport; NMNt2p; Transport of nicotinamide mononucleotide; nmntp): H+ [inside] + Nicotinamide ribonucleotide [inside] = H+ [outside] + Nicotinamide ribonucleotide [outside]
